Organism: Homo sapiens

Regulation collected from pathway and interaction resources:
Signalling regulators without a cited paper, each inhibits [this gene product]: PHGDH [Wang]

Intercellular roles and location: ecm, ligand, secreted, secreted receptor, transmembrane

Target: SLURP1
Identifier: P55000
Protein name: Secreted Ly-6/uPAR-related protein 1